A KEGG ortholog group

[Reactions catalysed]
- 8-Amino-7-oxononanoate + Protein lysine + CO2 <=> 8-Amino-7-(carboxyamino)nonanoate + [Protein]-(S)-2-amino-6-oxohexanoate (R12935)

[Pathways]
- Biotin metabolism (map00780)
- Metabolic pathways (map01100)
- Biosynthesis of cofactors (map01240)

[Modules]
- Biotin biosynthesis, BioU pathway, pimeloyl-ACP/CoA => biotin (M00950)

[Functional classification]
- Enzymes > 2. Transferases > 2.6  Transferring nitrogenous groups > 2.6.1  Transaminases > 2.6.1.121  this ortholog

Name of this ortholog: 8-amino-7-oxononanoate carboxylating dehydrogenase
KEGG ortholog K25570
Symbol: bioU
EC: 2.6.1.121

[Genes in model organisms]
- Synechocystis sp. PCC 6803: slr0355

[References]
- Sakaki K et al. A suicide enzyme catalyzes multiple reactions for biotin biosynthesis in cyanobacteria. Nat Chem Biol 16:415-422 (2020) PMID:32042199
